Oxethazaine (JP18/USAN)
KEGG drug D01152
Also called: Oxetacaine (INN); Strocain (TN)

Properties:
- Formula: C28H41N3O3
- Exact mass: 467.3148
- Mol weight: 467.64

Efficacy:
- Anesthetic (local), Anti-ulcerative

Targets:
- SCN1A
- SCN2A
- SCN3A
- SCN4A
- SCN5A
- SCN8A
- SCN9A
- SCN10A
- SCN11A

Pathways of the targets:
- Dopaminergic synapse (hsa04728)

Interactions:
- DDI search

Class:
- Neuropsychiatric agent
- DG02030  Anesthetics
- DG01675  Local anesthetic
- DG01673  Amide type local anesthetic
- Gastrointestinal agent
- DG01975  Agents for peptic ulcer

Classification:
- Anatomical Therapeutic Chemical (ATC) classification > C CARDIOVASCULAR SYSTEM > C05 VASOPROTECTIVES > C05A AGENTS FOR TREATMENT OF HEMORRHOIDS AND ANAL FISSURES FOR TOPICAL USE > C05AD Local anesthetics > C05AD06 Oxetacaine
- Therapeutic category of drugs in Japan > 1  Agents affecting nervous system and sensory organs > 12  Agents affecting peripheral nervous system > 121  Local anesthetics > 1219  Others
- Classification of Japanese OTC drugs > Agents for digestive organs > 15 Stomach pain and cramp relievers
- Risk category of Japanese OTC drugs > Second-class OTC drugs > Inorganic and organic chemicals > Oxethazaine
- Drug groups > Neuropsychiatric agent > DG02030  Anesthetics > DG01675  Local anesthetic > DG01673  Amide type local anesthetic > DG00299  Oxetacaine
- Drug groups > Gastrointestinal agent > DG01975  Agents for peptic ulcer > DG00299  Oxetacaine
- Target-based classification of drugs > Ion channels > Voltage-gated ion channels > Sodium channels > SCN1A
- Target-based classification of drugs > Ion channels > Voltage-gated ion channels > Sodium channels > SCN2A
- Target-based classification of drugs > Ion channels > Voltage-gated ion channels > Sodium channels > SCN3A
- Target-based classification of drugs > Ion channels > Voltage-gated ion channels > Sodium channels > SCN4A
- Target-based classification of drugs > Ion channels > Voltage-gated ion channels > Sodium channels > SCN5A
- Target-based classification of drugs > Ion channels > Voltage-gated ion channels > Sodium channels > SCN8A
- Target-based classification of drugs > Ion channels > Voltage-gated ion channels > Sodium channels > SCN9A
- Target-based classification of drugs > Ion channels > Voltage-gated ion channels > Sodium channels > SCN10A
- Target-based classification of drugs > Ion channels > Voltage-gated ion channels > Sodium channels > SCN11A
- Drugs listed in the Japanese Pharmacopoeia > Chemicals
- Rx-to-OTC switch list in Japan [br08314.html]

Comment:
- Same as: C12552
- Therapeutic category: 1219
- ATC code: C05AD06
- Chemical structure group: DG00299
- Product (DG00299): D01152<JP>

Cross-references:
- CAS: 126-27-2
- PubChem: 7848215
- ChEBI: 31947
- LigandBox: D01152
- NIKKAJI: J2.510K
